hydroxybupropion
Homo sapiens, Comparative Toxicogenomics Database, MeSH C580748

Interactions in context:
- CYP2B6 protein results in increased chemical synthesis of hydroxybupropion (PMID 21915887, 23850985)
- [CYP2B6 protein results in increased hydroxylation of Bupropion] which results in increased chemical synthesis of hydroxybupropion (PMID 35748891)
- [CYP2B6 protein results in increased metabolism of Bupropion] which results in increased chemical synthesis of hydroxybupropion (PMID 25084468, 32198085, 35366062)
- notopterol inhibits the reaction [[CYP2B6 protein results in increased metabolism of Bupropion] which results in increased chemical synthesis of hydroxybupropion] (PMID 32198085)
- Paroxetine inhibits the reaction [CYP2B6 protein results in increased chemical synthesis of hydroxybupropion] (PMID 21915887)
- Ticrynafen inhibits the reaction [CYP2B6 protein results in increased chemical synthesis of hydroxybupropion] (PMID 21915887)
